EC 1.10.3.1: catechol oxidase (BRENDA) (part 1 of 6)
Reaction: 2 catechol +
Synonyms: 1,2-benzene: oxygen oxidoreductase, 1,2-benzenediol:oxygen oxidoreductase, AoCO4, catalase-phenol oxidase, catechol oxidase, catecholase, catecholoxidase, CATPO, CO, copper-S100B, cresolase, dihydroxy-L-phenylalanine:oxygen oxidoreductase, Diphenol oxidase, diphenolase, dopa oxidase, germin-like protein, GLP, hemocyanin, ibCO, LsPPO, mettyrosinase, monophenol, o-diphenol: oxygen oxidoreductase, monophenol, o-diphenol:oxygen oxidoreductase, More, MppO, o-diphenol oxidoreductase, o-diphenol: dioxygen oxidoreductase, dehydrogenating, o-diphenol:oxygen oxidoreductase, o-diphenolase, o-diphenoloxidase, oxytyrosinase, phenol oxidase, phenolase, phenoloxidase, polyphenol oxidase, polyphenoloxidase, PPO, PPO 1, PPO 2, PPO II, PPO-6, pyrocatechol oxidase, TYR3, tyrosinase
MetaCyc pathways: (S)-reticuline biosynthesis I; (S)-reticuline biosynthesis II; betacyanin biosynthesis; betacyanin biosynthesis (via dopamine); lincomycin A biosynthesis; o-diquinones biosynthesis; sibiromycin biosynthesis
BRENDA pathways: (S)-reticuline biosynthesis
KEGG pathways: Betalain biosynthesis; Biosynthesis of secondary metabolites; Isoquinoline alkaloid biosynthesis; Tyrosine metabolism

Wong, T.C.; Luh, B.S.; Whitaker, J.R. Isolation and characterization of polyphenol oxidase isozymes of clingstone peach (1971), Plant Physiol., 48, 19-23.
Organisms: Prunus persica
Protein: peach
Substrates and products: 3,4,5-trihydroxybenzoic acid + O2 -> ? (isoenzymes A-C); 3,4,5-trihydroxybenzoic acid + O2 -> ? (trivial name gallic acid); 4-methylcatechol + O2 -> 4-methyl-o-benzoquinone (isoenzymes A-D); caffeic acid + 1/2 O2 -> caffeoyl quinone + H2O (isoenzymes C and D); catechol + 1/2 O2 -> 1,2-benzoquinone + H2O (isoenzymes A, B, C and D show no phenolase activity); chlorogenic acid + O2 -> ? (isoenzymes A-D); D-catechin + O2 -> ? (isoenzymes A-D); dopamine + O2 -> 4-(2-aminoethyl)-1,2-benzoquinone + 2 H2O (isoenzymes A-D); L-dopa + 1/2 O2 -> L-dopaquinone + H2O (isoenzymes A-D); protocatechuic acid + O2 -> ? (isoenzyme C)
Inhibitors (-): ascorbic acid (0.066 mM, 26%, 59% and 96% inhibition of isoenzymes B, C, and D, respectively); CN- (0.165 mM, 84%, 70%, 100% and 40% inhibition of isoenzymes A, B, C and D, respectively); diethyldithiocarbamate (0.066 mM, 31%, 40%, 36% and 84% inhibition of isoenzymes A, B, C, and D, respectively); EDTA (100 mM, 33%, 60%, 81% and 35% inhibition of isoenzymes A, B, C and D, respectively); glutathione (0.066 mM, 2%, 22% and 84% inhibition of isoenzymes B, C, and D, respectively); NaCl (800 mM, 48%, 47%, 55% and 93% inhibition of isoenzymes A, B, C, and D, respectively); NaHSO3 (0.066 mM, 64%, 50% and 27% inhibition of isoenzymes B, C, and D, respectively)
KM: 4.2 mM for catechol (isoenzyme B); 6.6 mM for catechol (isoenzyme A); 7 mM for catechol (isoenzyme C); 36 mM for catechol (isoenzyme D)
Specific activity: isoenzyme A, 0.0016 units, isoenzyme B, 0.011 units, isoenzyme C, 0.0013 units/mg, isoenzyme D, 0.0028 units, 1 unit is defined as absorbance change at 420 nm of 0.001 per min
Source tissue: fruit
pH optimum: 6.5 (isoenzyme B); 6.8 (isoenzyme A); 7 (isoenzyme D); 7.2 (isoenzyme C)
Thermal stability: 55 °C (half-lives of isoenzymes A, B and D: 5.4, 14,6 and 14.1 min respectively, isoenzyme C: stable for 50 min at 55°C, half-life at 76°C: 2.2 min)
Purification: isoenzymes A, B, C and D, acetone precipitate, DEAE-cellulose

Motoda, S. Properties of polyphenol oxidase from Alternaria tenuis (1979), J. Ferment. Technol., 57, 79-85.
Organisms: Alternaria alternata
Substrates and products: 2,3-dihydroxybenzoic acid + O2 -> ?; 3,4,5-trihydroxybenzoic acid + O2 -> ? (trivial name gallic acid); 4-methylcatechol + O2 -> 4-methyl-o-benzoquinone; caffeic acid + 1/2 O2 -> caffeoyl quinone + H2O; catechol + 1/2 O2 -> 1,2-benzoquinone + H2O (no activity with phenol, 4-cresol, L-tyrosine and 4-coumaric acid); chlorogenic acid + O2 -> ?; D-catechin + O2 -> ?; dopamine + O2 -> 4-(2-aminoethyl)-1,2-benzoquinone + 2 H2O; epinephrine + O2 -> ?; ferulic acid + O2 -> ?; L-catechin + O2 -> ?; phloroglucinol + O2 -> ?; pyrogallol + O2 -> ?; quercetin + O2 -> ?; rutin + O2 -> ?; shikimic acid + O2 -> ?; tannic acid + O2 -> ?
Metals and ions: Co2+ (1 mM, slight stimulation); Cu+ (1 mM, 234% activity); Cu2+ (1 mM, 241% activity, enzyme contains 0.24% copper); Pb2+ (1 mM, slight stimulation); Zn2+ (1 mM, slight stimulation)
Inhibitors (-): 1-Phenyl-2-thiourea; 2-mercaptobenzothiazole (1 mM, 94% inhibition); 2-mercaptoethanol (1 mM, 97% inhibition); 8-hydroxyquinoline; Ag+ (1 mM, 60% inhibition); Al3+ (1 mM, 89% inhibition); ascorbic acid; CN- (1 mM, 82% inhibition); Cuprizone; cysteine (1 mM, 92% inhibition); diethyldithiocarbamate; Hg2+ (1 mM, 84% inhibition); isoascorbic acid (1 mM, 99% inhibition); Metabisulfite (1 mM, 95% inhibition); NaHSO3; o-phenanthroline; Sn2+ (1 mM, 99% inhibition); Sodium azide; Sodium bisulfite (1 mM, 97% inhibition); Thiourea (1 mM, 59% inhibition); Xanthogenate (1 mM, 94% inhibition)
KM: 0.47 mM for D-catechin
Source tissue: culture filtrate

Motoda, S. Purification and some properties of polyphenol oxidase from Alternaria tenuis (1979), J. Ferment. Technol., 57, 71-78.
Organisms: Alternaria alternata, Alternaria alternata A-2
Specific activity: 46000 units/mg, 1 unit is defined as absorbance change at 420 nm of 0.001 per min [Alternaria alternata]
Source tissue: culture filtrate [Alternaria alternata]
Molecular weight: 88000 Da (gel filtration) [Alternaria alternata]
pH optimum: 4.7 [Alternaria alternata]
pH range: 4-5.8 [Alternaria alternata]
Temperature optimum: 30-40 °C [Alternaria alternata]
Temperature range: 10-45 °C [Alternaria alternata]
pH stability: 4.6-6.3 (unstable below pH 3.0 and above pH 6.6, loss of 50% activity at both pH 2.4 and pH 7.0) [Alternaria alternata]
Thermal stability: 35 °C (stable below 35°C, 50% inactivation after 30 min at 44°C, almost complete loss of activity at 60°C) [Alternaria alternata]
Purification: ammonium sulfate, DEAE-cellulose, DEAE-Sephadex, hydroxyapatite, electrofocusing [Alternaria alternata]

Palmieri, G.; Giardina, P.; Marzullo, L.; Desiderio, B.; Nitti, G.; Cannio, R.; Sannia, G. Stability and activity of a phenol oxidase from the ligninolytic fungus Pleurotus ostreatus (1993), Appl. Microbiol. Biotechnol., 39, 632-636.
Organisms: Pleurotus ostreatus
Source tissue: mycelium
Molecular weight: 67000 Da (enzymes A and B, gel filtration)
Purification: phenol oxidases A and B, DEAE-Sepharose, partially purified

Dry, I.B.; Robinson, S.P. Molecular cloning and characterisation of grape berry polyphenol oxidase (1994), Plant Mol. Biol., 26, 495-502.
Organisms: Vitis vinifera
Protein: P43311 (sultana grape)
Specific activity: 66 µmol/min/mg
Source tissue: berry (high expression levels in developing berries and leaves); leaf
Subunits: monomer (1 * 40000, mature enzyme, SDS-PAGE); monomer (1 * 56700, mature enzyme, enzyme is synthesized as a 67300 Da precursor protein, predicted from nucleotide sequence)
Molecular weight: 40000 Da (1 * 40000, mature enzyme, SDS-PAGE); 56700 Da (1 * 56700, mature enzyme, enzyme is synthesized as a 67300 Da precursor protein, predicted from nucleotide sequence)
Cloning: cloning of cDNA
Purification: hexadecyltrimethylammonium bromide extraction, ammonium sulfate, Q-Sepharose, Phenyl-Sepharose, hydroxylapatite

Klabunde, T.; Eicken, C.; Sacchettini, J.C.; Krebs, B. Crystal structure of a plant catechol oxidase containing a dicopper center (1998), Nat. Struct. Biol., 5, 1084-1090.
Organisms: Ipomoea batatas
Protein: sweet potato
Crystal structure: crystal structure of the enzyme in resting dicupric CII-CuII state, in reduced dicuprous CuI-CuI form and in complex with the inhibitor phenylthiourea

Rompel, A.; Fischer, H.; Meiwes, D.; Buldt-Karentzopoulos, K.; Magrini, A.; Eicken, C.; Gerdemann, C.; Krebs, B. Substrate specificity of catechol oxidase from Lycopus europaeus and characterization of the bioproducts of enzymic caffeic acid oxidation (1999), FEBS Lett., 445, 103-110.
Organisms: Lycopus europaeus
Substrates and products: caffeic acid + 1/2 O2 -> caffeoyl quinone + H2O; catechol + 1/2 O2 -> 1,2-benzoquinone + H2O (no activity with tyrosine, 2-methoxyphenol, 4-hydroxy-3-methoxy-cinnamic acid, hydroquinone and rutin); chlorogenic acid + O2 -> ?; dihydrocaffeic acid + O2 -> ?; Luteolin-7-glycoside + O2 -> ?; myricetin + O2 -> ?; quercetin + O2 -> ?; rosmarinic acid + O2 -> ?; verbascosid + O2 -> ?
Inhibitors (-): inhibition by high concentrations of the substrates caffeic acid, dihydrocaffeic acid, chlorogenic acid and rosmarinic acid
KM: 0.8 mM for quercetin; 1 mM for myricetin; 2 mM for rosmarinic acid; 2 mM for verbascosid; 3.5 mM for chlorogenic acid; 4.3 mM for dihydrocaffeic acid; 5 mM for catechol; 5 mM for caffeic acid; 8 mM for Luteolin-7-glycoside
kcat: 22.7 s-1 for Luteolin-7-glycoside; 106 s-1 for caffeic acid; 109 s-1 for rosmarinic acid; 113 s-1 for dihydrocaffeic acid; 150 s-1 for verbascosid; 156 s-1 for chlorogenic acid; 160 s-1 for catechol; 193 s-1 for quercetin; 213 s-1 for myricetin

Yang, C.P.; Fujita, S.; Ashrafuzzaman, M.; Nakamura, N.; Hayashi, N. Purification and characterization of polyphenol oxidase from banana (Musa sapientum L.) pulp (2000), J. Agric. Food Chem., 48, 2732-2735.
Organisms: Musa x paradisiaca
Protein: banana
Substrates and products: caffeic acid + 1/2 O2 -> caffeoyl quinone + H2O (2% of activity with dopamine); catechol + 1/2 O2 -> 1,2-benzoquinone + H2O (pulp enzyme, 54% of activity with dopamine); chlorogenic acid + O2 -> ? (pulp enzyme, 24.5% of activity with dopamine); D-catechin + O2 -> ? (pulp enzyme, 35.6% of activity with dopamine); dopamine + O2 -> 4-(2-aminoethyl)-1,2-benzoquinone + 2 H2O; epicatechin + O2 -> ? (pulp enzyme, 22.7% of activity with dopamine); L-dopa + 1/2 O2 -> L-dopaquinone + H2O (pulp enzyme, 12.3% of activity with dopamine); pyrogallol + O2 -> ? (pulp enzyme, 5.5% of activity with dopamine)
Inhibitors (-): ascorbic acid (pulp enzyme, 1 mM, complete inhibition); CN- (pulp enzyme, 1 mM, 80% inhibition); cysteine (pulp enzyme, 1 mM, complete inhibition); diethyldithiocarbamate (pulp enzyme, 1 mM, complete inhibition); not inhibited by 10 mM EDTA, Cu2+, Mn2+, Zn2+, and Ba2+
KM: 2.8 mM for dopamine
Specific activity: 13160.0 units/mg, 1 unit is defined as absorbance change at 420 nm of 0.1 per min
Source tissue: pulp
Subunits: monomer (1 * 42000, SDS-PAGE)
Molecular weight: 41000 Da (pulp enzyme, gel filtration); 42000 Da (1 * 42000, SDS-PAGE)
pH optimum: 6.5
Temperature optimum: 30 °C
pH stability: 5-11 (10% loss of activity after 48 h between pH 5.0 and 11.0)
Thermal stability: 70 °C (pulp enzyme, loss of 20% activity after 10 min)
Purification: ammonium sulfate, DEAE-toyopearl, butyl-toyopearl, Super Q toyopearl, hydroxyapatite, toyopearl HW 55

Paul, B.; Gowda, L.R. Purification and characterization of a polyphenol oxidase from the seeds of field bean (Dolichos lablab) (2000), J. Agric. Food Chem., 48, 3839-3846.
Organisms: Lablab purpureus
Protein: field bean
Substrates and products: 4-methylcatechol + O2 -> 4-methyl-1,2-benzoquinone (140% of activity with catechol); catechol + 1/2 O2 -> 1,2-benzoquinone + H2O; L-dopa + 1/2 O2 -> L-dopaquinone + H2O (22.65 of activity with catechol); pyrogallol + O2 -> ? (24% of activity with catechol)
Inhibitors (-): 2-hydroxy-2,4,6-cycloheptatrien-1-one (trivial name tropolone); ascorbic acid; cysteine; Metabisulfite
Ki: 0.00058 mM for tropolone; 0.0055 mM for Metabisulfite; 0.0075 mM for ascorbic acid; 19.5 mM for cysteine
KM: 1.18 mM for L-Dopa; 4 mM for 4-methylcatechol; 10.5 mM for catechol; 12.5 mM for pyrogallol
Specific activity: 68077.0 units/mg, 1 unit is defined as absorbance change of 0.001 per min at 25°C
Subunits: tetramer (4 * 30000, SDS-PAGE)
Molecular weight: 30000 Da (4 * 30000, SDS-PAGE); 120000 Da (gel filtration)
pH optimum: 4 (catechol oxidation)
pH range: 3-5.5 (50% activity at pH 3.5 and pH 5.5, 25% activity at pH 3.0)
Purification: ammonium sulfate, DEAE-Sephacel, Phenyl-agarose, Sephadex G-100

Gentschev, P.; Moller, N.; Krebs, B. New functional models for catechol oxidases (2000), Inorg. Chim. Acta, 300-302, 442-452.
Organisms: Ipomoea batatas
Metals and ions: Cu2+ (type 3 copper enzyme, coordination number of 4 for each copper atom, CuII-CuII distance of 2.9 A); artificial dinuclear copper complexes as functional models for catechol oxidase
Subunits: monomer (1 * 39000)
Molecular weight: 39000 Da (1 * 39000)

Mazzafera, P.; Robinson, S.P. Characterization of polyphenol oxidase in coffee (2000), Phytochemistry, 55, 285-296.
Organisms: Coffea arabica
Natural substrates and products: chlorogenic acid + O2 -> ? (probably the major substrate in vivo)
Substrates and products: 4-methylcatechol + O2 -> 4-methyl-1,2-benzoquinone; chlorogenic acid + O2 -> ? (best substrate for both leaf and endosperm enzyme); L-dopa + 1/2 O2 -> L-dopaquinone + H2O (endosperm enzyme, 3.9% of activity with chlorogenic acid)
Inhibitors (-): Cinnamic acid; hexadecyltrimethyl-ammonium bromide; polyvinylpyrrolidone 40; Salicylhydroxamic acid
KM: 0.88 mM for chlorogenic acid (leaf enzyme); 2.27 mM for chlorogenic acid (endosperm enzyme)
Source tissue: fruit (endosperm); leaf
Subunits: enzyme may be synthesized as a 67000 Da precursor that can be hydrolyzed to a 45000 Da form still retaining catalytic activity
pH optimum: 6-7 (leaf and endosperm enzyme)
Temperature optimum: 25-30 °C (leaf and endosperm enzyme)
Thermal stability: 50 °C (leaf enzyme, no loss of activity after 30 min, 50% loss of activity after 5 min at 80°C, endosperm enzyme, 20% loss of activity after 30 min at 50°C, 50% loss of activity after 2.5 min at 80°C)

Yang, C.P.; Fujita, S.; Kohno, K.; Kusubayashi, A.; Ashrafuzzaman, M.; Hayashi, N. Partial purification and characterization of polyphenol oxidase from banana (Musa sapientum L.) peel (2001), J. Agric. Food Chem., 49, 1446-1449.
Organisms: Musa x paradisiaca
Substrates and products: catechol + 1/2 O2 -> 1,2-benzoquinone + H2O (peel enzyme, 34% of activity with dopamine); chlorogenic acid + O2 -> ? (peel enzyme, 5.3% of activity with dopamine); D-catechin + O2 -> ? (peel enzyme, 11.5% of activity with dopamine); dopamine + O2 -> 4-(2-aminoethyl)-1,2-benzoquinone + 2 H2O; epicatechin + O2 -> ? (peel enzyme, 9.3% of activity with dopamine); L-dopa + 1/2 O2 -> L-dopaquinone + H2O (peel enzyme, 8.0% of activity with dopamine); pyrogallol + O2 -> ? (peel enzyme, 1.4% of activity with dopamine)
Inhibitors (-): ascorbic acid (peel enzyme, 1 mM, complete inhibition); CN- (peel enzyme, 1 mM, 89% inhibition); cysteine (peel enzyme, 1 mM, complete inhibition); diethyldithiocarbamate (peel enzyme, 1 mM, complete inhibition)
Specific activity: 10512.0 units/mg, 1 unit is defined as absorbance change at 420 nm of 0.1 per min and per ml enzyme solution
Source tissue: peel
Molecular weight: 41000 Da (peel enzyme, gel filtration)
pH optimum: 6.5
Temperature optimum: 30 °C
pH stability: 5-11 (peel enzyme)
Thermal stability: 60 °C (peel enzyme, loss of 10% activity after 30 min)

Shi, C.; Dai, Y.; Xu, X.; Xie, Y.; Liu, Q. The purification of polyphenol oxidase from tobacco (2002), Protein Expr. Purif., 24, 51-55.
Organisms: Nicotiana tabacum
Protein: polyphenol oxidase II, enzyme might act as an important defense system against the spread of pathogens at wounded sites
Natural substrates and products: PPO II inhibits cultures of Escherichia coli and it accumulates on the wounded sites of tobacco leaves indicating that it may act as a defense role in plat defense system
Substrates and products: catechol + 1/2 O2 -> 1,2-benzoquinone + H2O; catechol + 1/2 O2 -> 1,2-benzoquinone + H2O (no activity with tyrosine, o-methoxyphenol, p-catechol and m-catechol); chlorogenic acid + O2 -> ?; chlorogenic acid + O2 -> ? (50% of activity with catechol); no activity with tyrosine, o-methoxyphenol, p-diphenol and m-diphenol
KM: 1.2 mM for catechol; 1.2 mM for catechol (pH 6.5)
Specific activity: 4500 units/mg, 1 unit is defined as absorbance change at 420 nm of 0.01 per min
Source tissue: leaf
Subunits: monomer (1 * 42000, SDS-PAGE); monomer (1 * 36500, MALDI-TOF mass spectrometry)
Molecular weight: 36500 Da (1 * 36500, MALDI-TOF mass spectrometry); 42000 Da (1 * 42000, SDS-PAGE)
pH optimum: 6; 6 (rapid decrease in activity at higher and lower pH)
Temperature optimum: 40 °C
Temperature range: 20-65 °C (94% of maximal activity at 30°C, 78% of maximal activity at 20°C, rapid decline of activity above 65°C); 20-65 °C (enzyme retains more than 50% of its activity from 20°C to 65°C)
Purification: ammonium sulfate, DEAE-Sephadex A-50, Sephadex G-75
Names used: PPO II

Haase, W.; Ostrovsky, S. Catecholase activity of a series of dicopper(II) complexes with variable Cu-OH(phenol) moieties (2002), Inorg. Chem., 41, 1788-1794.
Organisms: Ipomoea batatas
Metals and ions: Cu2+ (binuclear copper center each coordinated by three histidine nitrogen atoms, in the oxidized enzyme structure the 2 copper II centers contain a hydroxide bridging group completing the four-coordinated trigonal pyramidal coordination sphere, in the reduced form the CuI-CuI separation increases to 4.4 A and a water molecule coordinates to one copper)

Gerdemann, C.; Eicken, C.; Krebs, B. The crystal structure of catechol oxidase: New insight into the function of type-3 copper proteins (2002), Acc. Chem. Res., 35, 183-191.
Organisms: Embryophyta
Protein: enzyme may be involved in photosynthesis, flower coloration and plant disease resistance

Yamamoto, K.; Yoshitama, K.; Teramoto, S. Purification and characterization of polyphenol oxidase from callus cultures of Portulaca grandiflora (2002), Plant Biotechnol., 19, 95-101.
Organisms: Portulaca grandiflora
Protein: isoenzymes Ia, Ib and II
Substrates and products: catechol + 1/2 O2 -> 1,2-benzoquinone + H2O (isoenzymes Ia, Ib and II, 90, 43 and 42% of activity with L-dopa respectively, no activity with L-tyrosine, D-tyrosine, hydroquinone and methylhydroquinone); D-dopa + 1/2 O2 -> D-dopaquinone + H2O (isoenzymes Ia, Ib and II, 54, 60 and 48% of activity with L-dopa respectively); L-dopa + 1/2 O2 -> L-dopaquinone + H2O; pyrogallol + O2 -> ? (isoenzymes Ia, Ib and II, 5, 8 and 15% of activity with L-dopa respectively)
Inhibitors (-): 2-hydroxy-2,4,6-cycloheptatrien-1-one (1 mM, complete inhibition of isoenzymes Ia, Ib and II); 4-chloromercuribenzoate (1 mM, 96, 94 and 95% inhibition of isoenzymes Ia, Ib and II respectively); ascorbic acid; Fe2+ (88%, 68% and 80% inhibition of isoenzymes Ia, Ib, and II, respectively); glutathione (1 mM, 98%, 95% and 96% inhibition of isoenzymes Ia, Ib, and II, respectively); iodoacetate (1 mM; 1 mM: 46%, 39% and 31% inhibition of isoenzymes Ia, Ib, and II, respectively); isoascorbic acid (1 mM, complete inhibition of isoenzymes Ia, Ib and II); kojic acid (1 mM complete inhibition of isoenzymes Ia, Ib and II); mimosine (1 mM, 88%, 79% and 82% inhibition of isoenzymes Ia, Ib, and II, respectively); not inhibited by 2,2'-dipyridyl, 1,10-phenanthroline and EDTA
KM: 2 mM for L-Dopa (isoenzyme Ia); 2.2 mM for L-Dopa (isoenzyme Ib); 3.5 mM for L-Dopa (isoenzyme II)
Specific activity: isoenzyme Ia, 123 units/mg, isoenzyme Ib, 113 units/mg, isoenzyme II, 242 units/mg, 1 unit is defined as absorbance change at 420 nm of 0.1 per min
Source tissue: callus (cell culture)
Subunits: dimer (1 * 27000 + 1 * 25000, isoenzyme II, SDS-PAGE); monomer (1 * 65000, isoenzyme Ib, SDS-PAGE); monomer (1 * 66000, isoenzyme Ia, SDS-PAGE)
Molecular weight: 25000 Da (1 * 27000 + 1 * 25000, isoenzyme II, SDS-PAGE); 27000 Da (1 * 27000 + 1 * 25000, isoenzyme II, SDS-PAGE); 53000 Da (isoenzyme II, gel filtration); 65000 Da (isoenzymes Ia and Ib, gel filtration); 66000 Da (1 * 66000, isoenzyme Ia, SDS-PAGE)
pH optimum: 5 (isoenzymes Ia and Ib); 6 (isoenzyme II)
Purification: isoenzymes Ia, Ib and II ammonium sulfate, DEAE-cellulose, Sephacryl S-200, hydroxyapatite, Mono Q

Endo, K.; Hosono, K.; Beppu, T.; Ueda, K. A novel extracytoplasmic phenol oxidase of Streptomyces: its possible involvement in the onset of morphogenesis (2002), Microbiology, 148, 1767-1776.
Organisms: Streptomyces griseus
Protein: laccase-like secreted enzyme
Substrates and products: L-dopa + 1/2 O2 -> L-dopaquinone + H2O (no activity with tyrosine, p-methoxyphenol and catechol)
Localisation: extracellular
Subunits: x * 100000, SDS-PAGE; x * 37000, deduced from amino acid sequence; trimer (3 * 34000, boiling for 20 min, SDS-PAGE)
Molecular weight: 34000 Da (3 * 34000, boiling for 20 min, SDS-PAGE); 37000 Da (x * 37000, deduced from amino acid sequence); 100000 Da (x * 100000, SDS-PAGE)
Cloning: cloning of cDNA
Purification: DEAE-toyopearl, copper-affinity chromatography, Sephadex 200, PAGE

Senior, S.Z.; Mans, L.L.; VanGuilder, H.D.; Kelly, K.A.; Hendrich, M.P.; Elgren, T.E. Catecholase activity associated with copper-S100B (2003), Biochemistry, 42, 4392-4397.
Organisms: Bos taurus
Natural substrates and products: extremely low levels of activity suggest that this protein likely plays no direct metabolic role in the biodegradation of catecholamines
Substrates and products: D-dopa + 1/2 O2 -> D-dopaquinone + H2O; L-adrenaline + O2 -> ?; L-dopa + 1/2 O2 -> L-dopaquinone + H2O; L-noradrenaline + O2 -> ?
Metals and ions: copper (the copper centers in the protein are directly involved in the catechol oxidation)
KM: 0.0000194 mM for L-noradrenaline (pH 7.2, 20°C); 0.0000239 mM for L-adrenaline (pH 7.2, 20°C); 0.000219 mM for D-Dopa (pH 7.2, 20°C); 0.000223 mM for L-Dopa (pH 7.2, 20°C)
kcat: 0.0000000912 s-1 for L-noradrenaline (pH 7.2, 20°C); 0.00000148 s-1 for L-adrenaline (pH 7.2, 20°C); 0.000338 s-1 for D-Dopa (pH 7.2, 20°C); 0.000459 s-1 for L-Dopa (pH 7.2, 20°C)
Source tissue: brain
Names used: copper-S100B

Wang, Q.; Chen, Q.X.; Huang, X.H.; Ke, L.N.; Shi, Y.; Wang, J. Enzymatic characterization and functional groups of polyphenol oxidase from the pupae of blowfly (Sarcophaga bullata) (2004), Biochemistry (Moscow), 69, 918-920.
Organisms: Sarcophaga bullata
Substrates and products: L-dopa + O2 -> dopachrome + H2O
Inhibitors (-): 5,5'-dithiobis(2-nitrobenzoic acid); N-bromosuccinimide; quercetin (competitive, IC50: 0.2 mM)
Ki: 0.088 mM for quercetin (pH 6.8, 30°C)
IC50: 0.2 mM for quercetin (competitive, IC50: 0.2 mM)
KM: 1.5 mM for L-Dopa (pH 6.8, 30°C)
Source tissue: pupa
pH optimum: 6.5
Temperature optimum: 40 °C
Names used: PPO

Billaud, C.; Brun-Merimee, S.; Louarme, L.; Nicolas, J. Effect of glutathione and Maillard reaction products prepared from glucose or fructose with glutathione on polyphenoloxidase from apple-I: Enzymatic browning and enzyme activity inhibition (2003), Food Chem., 84, 223-233.
Organisms: Malus domestica
Protein: Red delicious
Natural substrates and products: the enzyme catalyzes the oxidation of o-phenolic substrates to o-quinones, which are subsequently polymerized to dark-coloured pigments. Polyphenoloxidase is considered to be the main contributor to browning discolouration and darkening in fruits and vegetables
Substrates and products: 4-methylcatechol + O2 -> 4-methyl-1,2-benzoquinone + H2O
Inhibitors (-): GSH (increasing the concentration from 0 to 300 mM results in a high inhibitory effect on enzyme activity, mostly due to a drop of pH of the reaction solution to acidic values. Upon heating GSH at 90°C, thermal degradation product formation is responsible for a partial inhibition. GSH-derived Maillard reaction products highly inhibit enzyme activity, inhibition efficiency increasing with heating time, 2-39 h and temperature, 80-100 °C); Maillard reaction products (potential natural inhibitors for use with minimally processed fruits)
Source tissue: fruit
Names used: polyphenoloxidase; PPO

Arslan, O.; Erzengin, M.; Sinan, S.; Ozensoy, O. Purification of mulberry (Morus alba L.) polyphenol oxidase by affinity chromatography and investigation of its kinetic and electrophoretic properties (2004), Food Chem., 88, 479-484.
Organisms: Morus alba
Substrates and products: 4-methylcatechol + O2 -> 4-methyl-o-benzoquinone; catechol + 1/2 O2 -> 1,2-benzoquinone + H2O; no activity towards the monophenols p-cresol or L-Tyr; pyrogallol + O2 -> ?
Inhibitors (-): sulfonamide compounds
Source tissue: fruit
Subunits: x * 65000, SDS-PAGE
Molecular weight: 65000 Da (x * 65000, SDS-PAGE)
pH optimum: 5 (reaction with 4-methylcatechol); 7 (reaction with catechol); 7.5 (reaction with pyrogallol)
Temperature optimum: 20 °C (reaction with 4-methylcatechol); 20 °C (reaction with pyrogallol); 45 °C (reaction with catechol)
Thermal stability: 50 °C (50 min, 50% inactivation); 60 °C (50 min, 30% inactivation); 80 °C (50 min, 20% inactivation)
Names used: polyphenol oxidase; PPO

Pruidze, G.N.; McHedlishvili, N.I.; Omiadze, N.T.; Gulua, L.K.; Pruidze, N.G. Multiple forms of phenol oxidase from Kolkhida tea leaves (Camelia sinensis L.) and Mycelia sterilia IBR 35219/2 and their role in tea production (2003), Food Res. Int., 36, 587-595.
Organisms: Camellia sinensis, Mycelia sterilia, Mycelia sterilia IBR 35219/2
Protein: IBR 35219/2 [Mycelia sterilia, Mycelia sterilia IBR 35219/2]
Substrates and products: (-)-epigallocatechin + O2 -> ? [Camellia sinensis, Mycelia sterilia, Mycelia sterilia IBR 35219/2]; (-)-epigallocatechin gallate + O2 -> ? [Camellia sinensis, Mycelia sterilia, Mycelia sterilia IBR 35219/2]; catechin + O2 -> ? [Camellia sinensis, Mycelia sterilia, Mycelia sterilia IBR 35219/2]; catechol + 1/2 O2 -> 1,2-benzoquinone + H2O [Camellia sinensis, Mycelia sterilia, Mycelia sterilia IBR 35219/2]; pyrogallol + O2 -> ? [Camellia sinensis, Mycelia sterilia, Mycelia sterilia IBR 35219/2]
KM: 1.3 mM for (-)-epigallocatechin gallate [Mycelia sterilia]; 3.9 mM for pyrogallol [Mycelia sterilia]; 4 mM for (-)-epigallocatechin [Mycelia sterilia]; 4.2 mM for catechol [Mycelia sterilia]; 28.6 mM for catechin [Mycelia sterilia]
Specific activity: 1 µmol/min/mg (reaction with catechol) [Camellia sinensis]; 2.2 µmol/min/mg (reaction with catechol) [Mycelia sterilia]; 4.5 µmol/min/mg (reaction with pyrogallol) [Camellia sinensis]; 5.5 µmol/min/mg (reaction with (-)-epigallocatechin gallate) [Camellia sinensis]; 5.7 µmol/min/mg (reaction with pyrogallol) [Mycelia sterilia]; 7.3 µmol/min/mg (reaction with (-)-epigallocatechin) [Camellia sinensis]; 8.7 µmol/min/mg (reaction with (-)-epigallocatechin gallate) [Mycelia sterilia]; 10 µmol/min/mg (reaction with (-)-epigallocatechin) [Mycelia sterilia]
Source tissue: leaf [Camellia sinensis]
Molecular weight: 240000 Da [Mycelia sterilia]; 250000 Da [Camellia sinensis]
pH optimum: 4.5-5.8 [Mycelia sterilia]; 5.3-5.7 (natural mixture of tea leaf catechins as substrate) [Camellia sinensis]
Names used: phenol oxidase [Camellia sinensis, Mycelia sterilia]

Jiang, H.; Shi, C.; Xie, Y.; Xu, X.; Liu, Q. Activation of tobacco leaf polyphenol oxidase by sodium dodecyl sulfate (2003), Indian J. Biochem. Biophys., 40, 350-353.
Organisms: Nicotiana tabacum
Activators (+): SDS (activates due to formation of a SDS-PPO II complex)
Source tissue: leaf
Temperature optimum: 40 °C (PPO II); 50 °C (SDS-PPO II complex)
Temperature range: 30-65 °C (30°C: about 45% of maximal activity, 65°C: about 60% of maximal activity)
Names used: polyphenol oxidase; PPO II

Goswami, A.P.; Amarapurkar, S.V. Purification of catecholase from Solanum melangena (brinjal) (2003), Indian J. Biochem. Biophys., 40, 442-446.
Organisms: Solanum melongena
Protein: brinjal
Source tissue: fruit
Post-translational modification: glycoprotein; ribonucleoprotein
Names used: catecholase

Yemenicioglu, A.; Cemeroglu, B. Consistency of polyphenol oxidase (PPO) thermostability in ripening apricots (Prunus armeniaca L.): evidence for the presence of thermostable PPO forming and destabilizing mechanisms in apricots (2003), J. Agric. Food Chem., 51, 2371-2379.
Organisms: Prunus armeniaca
Substrates and products: (+)-catechin + O2 -> ?; 4-methylcatechol + O2 -> ?; catechol + O2 -> ?; pyrogallol + O2 -> ?
Thermal stability: presence of a thermostable polyphenol oxidase forming and destabilizing mechanism in apricot. The loss of PPO thermostability by partial purification indicates the non-covalent nature of the stabilization
Names used: polyphenol oxidase; PPO

Le Bourvellec, C.; Le Quere, J.M.; Sanoner, P.; Drilleau, J.F.; Guyot, S. Inhibition of apple polyphenol oxidase activity by procyanidins and polyphenol oxidation products (2004), J. Agric. Food Chem., 52, 122-130.
Organisms: Malus domestica
Protein: Borkh
Substrates and products: 4-O-caffeoylquinic acid + O2 -> ?
Inhibitors (-): inhibition by oxidation product from coffeoylquinic acid, oxidation product from (-)-epicatechin, oxidation product from (-)-epicatechin and caffeoylquinic acid, procyanidins from Avrolles cultivar, procyanidines from Kermerrien cultivar, procyanidins from Jeanne renard cultivar and oxidized procyanidins from Jeanne renard cultivar; procyanidin (inhibition intensity increases with NAD+. The inhibitory effect of oxidized procyanidins is twice that of native procyanidins)
Source tissue: fruit
Names used: polyphenol oxidase

Gandia-Herrero, F.; Garcia-Carmona, F.; Escribano, J. Purification and characterization of a latent polyphenol oxidase from beet root (Beta vulgaris L.) (2004), J. Agric. Food Chem., 52, 609-615.
Organisms: Beta vulgaris
Natural substrates and products: L-dopa + 1/2 O2 -> L-dopaquinone + H2O
Activators (+): SDS (activates)
KM: 1.02 mM for L-Dopa (pH 6.0, 25°C, soluble enzyme in presence of SDS); 1.96 mM for L-Dopa (pH 6.0, 25°C, membrane enzyme in presence of SDS); 2.45 mM for L-Dopa (pH 6.0, 25°C, soluble enzyme); 6.18 mM for L-Dopa (pH 6.0, 25°C, membrane enzyme)
Localisation: membrane; soluble
Source tissue: root
Subunits: monomer (1 * 60000, SDS-PAGE)
Molecular weight: 54000 Da (gel filtration); 60000 Da (1 * 60000, SDS-PAGE)
pH optimum: 5.5-7.5 (soluble enzyme, in absence of SDS. Membrane PPO activity is almost negligible at these pH values)
pI: 5.2 (isoelectric focusing, soluble enzyme and membrane enzyme)
Names used: polyphenol oxidase; PPO

Dogan, S.; Turan, Y.; Erturk, H.; Arslan, O. Characterization and purification of polyphenol oxidase from artichoke (Cynara scolymus L.) (2005), J. Agric. Food Chem., 53, 776-785.
Organisms: Cynara cardunculus var. scolymus
Substrates and products: 4-methylcatechol + O2 -> 4-methyl-1,2-benzoquinone + H2O; catechol + 1/2 O2 -> 1,2-benzoquinone + H2O; L-dopa + 1/2 O2 -> L-dopaquinone + H2O; no activity detected with L-Tyr, resorcinol and p-cresol; pyrogallol + O2 -> ?
Inhibitors (-): ascorbic acid (competitive with pyrolallol or catechol, noncompetitive with 4-methylcatechol as substrate. IC50: 0.357 mM in reaction with 4-methylcatechol, IC50: 0.818 mM in reaction with pyrogallol, IC50: 0.33 mM in reaction with catechol); DL-dithiothreitol (competitive with 4-methylcatechol, catechol or pyrogallol. IC50: 0.147 mM in reaction with 4-methylcatechol, IC50: 0.0329 mM in reaction with pyrogallol, IC50: 0.135 mM in reaction with catechol); glutathione (mixed type inhibition with 4-methylcatechol as substrate, noncompetitive with pyrogallol or catechol as substrates. IC50: 0.174 mM in reaction with 4-methylcatechol, IC50: 0.335 mM in reaction with pyrogallol, IC50: 0.323 mM in reaction with catechol); L-Cys (competitive with 4-methylcatechol, catechol or pyrogallol. IC50: 0.125 mM in reaction with 4-methylcatechol, IC50: 0.637 mM in reaction with pyrogallol, IC50: 0.15 mM in reaction with catechol); no inhibition by EDTA, 4-aminobenzoate, salicylic acid, gallic acid and benzoic acid; Sodium azide (competitive with 4-methylcatechol or pyrogallol, noncompetitive with catechol as substrate. IC50: 1.31 mM in reaction with 4-methylcatechol, IC50: 10.3 mM in reaction with pyrogallol, IC50: 4.32 mM in reaction with catechol); tropolone (competitive with pyrolallol or catechol, noncompetitive with 4-methylcatechol. IC50: 0.0109 mM in reaction with 4-methylcatechol, IC50: 0.0539 mM in reaction with pyrogallol, IC50: 0.0297 mM in reaction with catechol)
IC50: 0.0297 mM for tropolone (competitive with pyrolallol or catechol, noncompetitive with 4-methylcatechol. IC50: 0.0109 mM in reaction with 4-methylcatechol, IC50: 0.0539 mM in reaction with pyrogallol, IC50: 0.0297 mM in reaction with catechol); 0.135 mM for DL-dithiothreitol (competitive with 4-methylcatechol, catechol or pyrogallol. IC50: 0.147 mM in reaction with 4-methylcatechol, IC50: 0.0329 mM in reaction with pyrogallol, IC50: 0.135 mM in reaction with catechol); 0.15 mM for L-Cys (competitive with 4-methylcatechol, catechol or pyrogallol. IC50: 0.125 mM in reaction with 4-methylcatechol, IC50: 0.637 mM in reaction with pyrogallol, IC50: 0.15 mM in reaction with catechol); 0.323 mM for glutathione (mixed type inhibition with 4-methylcatechol as substrate, noncompetitive with pyrogallol or catechol as substrates. IC50: 0.174 mM in reaction with 4-methylcatechol, IC50: 0.335 mM in reaction with pyrogallol, IC50: 0.323 mM in reaction with catechol); 0.33 mM for ascorbic acid (competitive with pyrolallol or catechol, noncompetitive with 4-methylcatechol as substrate. IC50: 0.357 mM in reaction with 4-methylcatechol, IC50: 0.818 mM in reaction with pyrogallol, IC50: 0.33 mM in reaction with catechol); 4.32 mM for Sodium azide (competitive with 4-methylcatechol or pyrogallol, noncompetitive with catechol as substrate. IC50: 1.31 mM in reaction with 4-methylcatechol, IC50: 10.3 mM in reaction with pyrogallol, IC50: 4.32 mM in reaction with catechol)
KM: 5.2 mM for pyrogallol; 10.7 mM for catechol; 11.6 mM for 4-methylcatechol; 45 mM for L-Dopa
Subunits: x * 57000, SDS-PAGE
Molecular weight: 57000 Da (x * 57000, SDS-PAGE)
pH optimum: 5 (recation with 4-methylcatechol); 7 (reaction with catechol); 8 (reaction with pyrogallol)
Temperature optimum: temperature optimum for recation with 4-methylcatechol is below 10°C; 20 °C (reaction with pyrogallol); 40 °C (reaction with catechol)
Thermal stability: 35 °C (60 min, about 5% loss of activity with pyrogallol. 60 min, about 10% loss of activity with 4-methylcatechol. 60 min, activity with catechol is stable); 55 °C (60 min, about 30% loss of activity with pyrogallol and 4-methylcatechol. 60 min, activity with catechol is stable); 75 °C (40 min, complete loss of activity with pyrogallol and 4-methylcatechol. 50 min, about 60% loss of activity with catechol, complete inactivation after 60 min)
Names used: polyphenol oxidase; PPO